Ortholog: cilla- and flagella-associated protein
KEGG ortholog K23456
Symbol: CFAP410, C21ORF2

Diseases
  Spondylometaphyseal dysplasia (H02185)
  Retinal dystrophy with or without macular staphyloma (H02914)

Functional classification
  KEGG Orthology (KO) > Brite Hierarchies > Protein families: genetic information processing > DNA repair and recombination proteins
  KEGG Orthology (KO) > Brite Hierarchies > Protein families: signaling and cellular processes > Cilium and associated proteins
  DNA repair and recombination proteins > Eukaryotic type > DSBR (double strand breaks repair) > HR (homologous recombination) > Other HR factors
  Cilium and associated proteins > Primary cilia and associated proteins > Other primary cilia associated proteins

Genes in model organisms
  Homo sapiens (human): CFAP410
  Mus musculus (house mouse): Cfap410
  Drosophila melanogaster (fruit fly): CG14995, CG15208
  Caenorhabditis elegans (nematode): F09G8.5
  Rattus norvegicus (rat): Cfap410
  Danio rerio (zebrafish): cfap410

References
  Scott HS et al. Characterization of a novel gene, C21orf2, on human chromosome 21q22.3 and its exclusion as the APECED gene by mutation analysis. Genomics 47:64-70 (1998) PMID:9465297
